Signed pathway graph from Reactome. Organism: Homo sapiens.

- Gonadotropin is a complex of CGA, CGB5
- Follitropin is a complex of FSHB, CGA
- Lutropin is a complex of LHB, CGA
- Thyrotropin is a complex of CGA, UniProt:P01222 TSHB subunit 21 132 21-132

Genes (5): CGA, CGB5, FSHB, LHB, TSHB

Pathway: Glycoprotein hormones